Histidyl-tRNA synthetase, mitochondrial (HTS1, YPR033C, UniProt P07263); also called Histidine--tRNA ligase, HisRS

Organism: Saccharomyces cerevisiae S288C
EC: 6.1.1.21
Location: Mitochondrion. Cytoplasm
General function: Involved in nucleotide binding
Specific function: ATP + L-histidine + tRNA(His) = AMP + diphosphate + L-histidyl-tRNA(His)

Reactions
Adenosine triphosphate + L-Histidine + tRNA(His) => Adenosine monophosphate + Pyrophosphate + His-tRNA(His)

Metabolites
Adenosine monophosphate; Adenosine triphosphate; Pyrophosphate; L-Histidine

Gene Ontology
Component: cell part; intracellular part; cytoplasm
Function: aminoacyl-tRNA ligase activity; catalytic activity; nucleotide binding; ligase activity; binding; nucleoside binding; purine nucleoside binding; histidine-tRNA ligase activity; adenyl nucleotide binding; adenyl ribonucleotide binding; ATP binding; ligase activity, forming carbon-oxygen bonds; ligase activity, forming aminoacyl-tRNA and related compounds
Process: metabolic process; cellular macromolecule metabolic process; macromolecule metabolic process; RNA metabolic process; ncRNA metabolic process; tRNA metabolic process; biosynthetic process; tRNA aminoacylation; tRNA aminoacylation for protein translation; macromolecule biosynthetic process; cellular macromolecule biosynthetic process; translation; histidyl-tRNA aminoacylation

References
PMID 3521891, PMID 9169875, PMID 17322287, PMID 1459448, PMID 14562106